# tenAI-goxB-thiSGF-yjbV

Organism: Bacillus subtilis 168
Source: DBTBS 4.1

Genes
Genes Synonyms Direction Genome position Function COG ID
tenA
+ 1242449..1243159 COG0819K
tenI
+ 1243134..1243751 COG0352H
goxB yjbR, yjbR + 1243047..1244156 glycine oxidase
 
thiS yjbS + 1244844..1245044 COG2104H
thiG yjbT + 1245041..1245811 COG2022H
thiF yjbU + 1245808..1246818 COG0476H
yjbV
+ 1246837..1247652 COG0351H

Operon evidence: lacZ transcriptional fusions; genome analysis
Reference: Pang AS, et al. (1991), Mironov AS, et al. (2002)
Comments: The lacZ transcriptional fusions showed that tenA and tenI belong to the same operon. Genes further downstream are assigned to this operon based on genome analysis. A terminator-antiterminator structure is found upstream of tenA. Binding of thiamin pyrophosphate to the thi-box favors transcriptional termination.

Promoters

Binding factor Regulation Location Absolute position Binding seq.(cis-element) Experimental evidence
TenI Negative ND ND ND Pang AS, et al. (1991): DB

Terminator

Terminator sequence Absolute position Position from stop codon Free energy [kcal/mol] Downstream of
GTTATTTTACTATGCCAATTCCAAACCACTTTTCCTTGCGGGAAAGTGGTTTTTTTATTTTCAG
                         >>>>>>>>>>    <<<<<<<<<<
1242396..1242419
-763..-740
-15.6
tenA
TTAAATACAAGCCGATGAGATCACCAGCTGATGGTGATCTCTTTTGCGTTTGCTAC
                >>>>>>>>>>     <<<<<<<<<<
1247651..1247675
-1..23
-18.5
yjbV
